Organism: Homo sapiens
Source: Almen2009, locational category of intercellular communication
Parent category: transmembrane predicted

Members (1436):
- , AASDH, AATK, ABHD1, ABHD12, ABHD13, ABHD2, ABHD6, ACBD4, ACBD5, ACE2, ACP2, ACP3, ACP4, ACSL4, ACSL5, ACVR1, ACVR1B, ACVR1C, ACVR2A, ACVR2B, ADAM10, ADAM11, ADAM12, ADAM15, ADAM17, ADAM18, ADAM2, ADAM23, ADAM28, ADAM29, ADAM30, ADAM32, ADAM33, ADAM8, ADAM9, ADAMTS4, ADIG, AFG3L2, ALDH3A2, ALK, ALKBH5, AMHR2, AMIGO1, AMN, ANKAR, ANKLE2, ANKRD22, ANKRD46, ANPEP
- ANTXR1, ANTXR2, APCDD1, APLP1, APLP2, APOL6, APP, APRG1, AREG, AREL1, ARFGEF3, ARHGAP26, ARIH2OS, ARL10, ARLN, ARMC10, ARMCX1, ARMCX2, ARMCX3, ARMCX4, ARSD, ART1, ART3, ASAH2, ASB5, ASPH, ASPRV1, ASTN1, ATF6, ATF6B, ATOH8, ATP1B1, ATP1B2, ATP1B4, ATP4B, ATP5MK, ATP6AP1, ATP6AP1L, ATP6AP2, ATPSCKMT, ATRNL1, AVL9, AXL, B3GALNT1, B3GALT2, B3GAT2, B3GNT4, B4GALNT2, B4GALT7, BCAM
- BCL2, BCL2L13, BDNF, BDP1, BET1, BET1L, BIK, BMPR2, BNIP1, BOC, BPNT2, BRICD5, BRINP3, BRSK1, BRSK2, BTC, BTLA, BTN1A1, BTN2A1, BTN2A3P, BTNL8, C11orf24, C11orf87, C14orf132, C15orf32, C16orf54, C17orf78, C1QTNF6, C1orf159, C1orf162, C1orf185, C1orf210, C1orf43, C20orf173, C3orf18, C6orf89, CA12, CA14, CA4, CA9, CABP7, CACHD1, CACNA2D3, CADM3, CADM4, CAMK2A, CAMK2B, CAMK2G, CANT1, CARD19
- CARNS1, CASK, CATSPERG, CAV2, CCDC136, CCDC167, CCDC51, CCDC90B, CCDC9B, CD101, CD164L2, CD180, CD19, CD1A, CD1B, CD1C, CD1D, CD1E, CD2, CD207, CD209, CD226, CD244, CD248, CD27, CD300C, CD300LD, CD300LF, CD300LG, CD320, CD34, CD38, CD3E, CD3G, CD4, CD40, CD40LG, CD44, CD46, CD48, CD5, CD52, CD6, CD68, CD69, CD7, CD70, CD72, CD74, CD79A
- CD83, CD84, CD8B2, CD93, CD99L2, CDC14B, CDC14C, CDH10, CDH11, CDH12, CDH15, CDH16, CDH17, CDH18, CDH19, CDH2, CDH22, CDH3, CDH4, CDH5, CDH6, CDH7, CDHR1, CDHR2, CDHR4, CDHR5, CDKAL1, CDON, CEACAM18, CEACAM4, CEACAM5, CEACAM6, CEMIP2, CEND1, CEP120, CFAP47, CFAP65, CGRRF1, CHIC2, CHL1, CHODL, CHST11, CHST12, CHST14, CHST15, CHST3, CHST9, CISD1, CKAP4, CLEC10A
- CLEC12A, CLEC12B, CLEC14A, CLEC17A, CLEC1A, CLEC1B, CLEC2D, CLEC2L, CLEC4A, CLEC4C, CLEC4D, CLEC4E, CLEC4F, CLEC4G, CLEC4M, CLEC5A, CLEC6A, CLEC7A, CLEC9A, CLECL1P, CLIP4, CLMP, CLSTN1, CLSTN2, CLTRN, CMTR2, CNGB1, CNPPD1, CNST, CNTFR, CNTN1, CNTNAP1, CNTNAP2, CNTNAP3, CNTNAP3B, CNTNAP5, COA1, COA3, COL17A1, COL23A1, COL25A1, COLCA1, COLEC12, CORIN, COX11, COX14, COX4I1, COX4I2, COX6A1, COX6A2
- COX6C, COX7A2L, COX8A, CPD, CPLANE1, CPM, CPOX, CRB1, CRB2, CRB3, CREB3, CREB3L2, CREB3L3, CRIM1, CRLF2, CRTAM, CSF1, CSF1R, CSF2RB, CSGALNACT2, CSMD1, CSMD3, CSPG4, CSPG5, CTAGE6, CTXN1, CTXN2, CTXN3, CUX1, CX3CL1, CXADR, CXorf66, CYB5A, CYB5R3, CYC1, CYP2U1, CYP3A5, CYP4B1, CYP4F12, CYP4F22, CYP4F8, CYP4V2, CYP4X1, CYP7A1, CYP7B1, CYP8B1, DAG1, DBH, DCBLD1, DCC
- DCHS1, DCHS2, DCLK3, DDOST, DDR1, DDR2, DENND5B, DGCR2, DGKE, DHCR24, DHX36, DIO2, DIPK1A, DLK1, DLK2, DLL1, DLL4, DNAH9, DNAJB14, DNAJC10, DNAJC11, DNAJC15, DNAJC16, DNAJC18, DNAJC30, DNAJC5, DNAJC5G, DNER, DPEP1, DPEP2, DPH5, DPP6, DSC1, DSC2, DSC3, DSCAM, DSG1, DSG2, DSG3, DSG4, DYNAP, DYSF, ECE1, ECE2, ECEL1, EDA2R, EEF1AKMT4, EEF1AKMT4-ECE2, EFCAB14, EFNA3
- EFNA4, EFNA5, EFNB1, EFNB2, EFNB3, EGF, EGFR, EIF2AK3, ELAPOR2, ELFN2, EMB, EMC1, EMC10, EMC7, EMCN, EMD, ENG, ENHO, ENPEP, ENPP1, ENPP3, ENPP4, ENPP5, ENTPD6, ENTPD8, ENTREP1, EPB41L3, EPCAM, EPGN, EPHA1, EPHA10, EPHA3, EPHA4, EPHA7, EPHA8, EPHB1, EPHB2, EPHB3, EPHB4, EPHX3, EPOR, EQTN, ERBB2, ERBB3, ERBB4, EREG, ERN1, ERVFC1, ERVFC1-1, ERVFRD-1
- ERVMER34-1, ERVW-1, ESYT1, ESYT3, ETNK1, EVA1B, EVC2, EVI2A, EXTL3, F11R, FAAH, FAM151A, FAM162B, FAM163A, FAM163B, FAM171B, FAM174A, FAM174B, FAM180B, FAM187A, FAM209A, FAM209B, FAM234A, FAM241A, FAM24A, FAM24B, FAM3D, FAM87A, FAM98B, FANCD2, FASLG, FAT2, FATE1, FAXC, FBXW7, FCAR, FCER2, FCGR1A, FCGR2A, FCGRT, FCRL2, FCRL3, FCRL4, FCRL6, FCRLA, FDFT1, FER1L5, FER1L6, FGF6, FGFR1
- FIS1, FKBP11, FLRT3, FLT1, FLT3LG, FLT4, FMO1, FMO2, FMO3, FMO4, FMO5, FMO6P, FNDC3A, FNDC3B, FNDC5, FNDC9, FOLH1, FRMD3, FRMD5, FURIN, FUT4, FUT6, FUT7, FUT8, FUT9, FXYD3, FXYD4, FXYD6, FXYD6P3, FXYD7, G0S2, GAFA1, GALNT1, GALNT14, GALNT16, GALNT3, GALNT7, GALNT9, GAPT, GASK1B, GBP1, GBP3, GBP7, GCNT2, GDAP1, GFRA3, GFRAL, GHR, GIMAP5, GINM1
- GLG1, GLIPR1, GLT8D2, GNPTAB, GOLGA5, GOLGB1, GOLIM4, GOSR1, GOSR2, GP5, GP9, GPA33, GPAM, GPC4, GPX8, GRAMD1A, GRAMD1C, GRAMD2A, GRAMD2B, GUCY2C, GULP1, GYPA, GYPC, GYPE, HAVCR1, HBEGF, HEG1, HEPACAM, HEPHL1, HERC4, HERPUD1, HFE, HIF3A, HIGD1A, HILPDA, HJV, HKDC1, HLA-A, HLA-B, HLA-C, HLA-DMA, HLA-DMB, HLA-DOA, HLA-DPA1, HLA-DPB1, HLA-DQA2, HLA-DRA, HLA-DRB1, HLA-DRB5, HLA-G
- HMOX1, HPR, HRCT1, HS3ST6, HS6ST3, HSD17B12, HSD3B2, HTATIP2, ICAM1, ICAM2, ICAM3, ICAM5, ICOS, IER3IP1, IFNAR1, IFNK, IFNLR1, IGDCC3, IGDCC4, IGF1R, IGFLR1, IGSF8, IGSF9B, IL10RA, IL11RA, IL13RA1, IL13RA2, IL17RB, IL17RD, IL18R1, IL18RAP, IL1R2, IL1RAP, IL1RAPL1, IL1RAPL2, IL1RL1, IL20RA, IL27RA, IL2RA, IL2RG, IL3RA, IL4R, IL5RA, IL6R, IL7R, IL9R, ILF3, INO80C, INPP4A, INSRR
- IRAG2, ITFG1, ITGA11, ITGA3, ITGA5, ITGA6, ITGA8, ITGA9, ITGAL, ITGAV, ITGB1, ITGB2, ITGB3, ITGB4, ITGB6, ITGB7, ITGB8, ITM2A, ITM2B, ITM2C, ITPRIPL1, ITPRIPL2, IYD, IZUMO1, JAG1, JAKMIP1, JAKMIP2, JAKMIP3, JAML, JPH1, JPH2, JPH3, JTB, KCNE1, KCNE2, KCNE3, KCNE5, KCNIP4, KCNJ1, KCNRG, KCT2, KDR, KEL, KIAA0319, KIAA2013, KIR2DL1, KIR2DL5B, KIR3DL3, KIRREL2, KIRREL3
- KIT, KL, KLHL5, KLRB1, KLRC1, KLRC3, KLRD1, KLRF1, KLRG1, KLRG2, KMO, KREMEN1, KTN1, L1CAM, LACTB, LAG3, LAIR1, LAMP3, LARGE1, LAX1, LAYN, LCT, LCTL, LDLR, LDLRAD1, LDLRAD3, LEMD1, LETM1, LIFR, LILRA2, LILRA4, LILRB5, LINC00301, LINC00596, LINGO1, LINGO2, LINGO4, LMAN1, LMAN2L, LMTK2, LPCAT1, LPCAT4, LPGAT1, LRAT, LRCH3, LRCH4, LRFN2, LRFN4, LRIG3, LRIT3
- LRP1, LRP10, LRP11, LRP12, LRP2, LRP6, LRP8, LRRC15, LRRC19, LRRC24, LRRC25, LRRC3, LRRC32, LRRC37A2, LRRC4C, LRRC52, LRRC59, LRRN1, LRRN4, LRRTM1, LRRTM2, LRRTM4, LRTM1, LSAMP, LSMEM1, LSMEM2, LSR, LTB, LTBR, LTK, LY6D, LY6G5C, LY6G6C, LY75, LYNX1, LYPD3, LYPD5, LYPD8, LYSMD3, LYSMD4, LYVE1, M6PR, MAG, MAN1A2, MAN1B1, MAN1C1, MAN2A1, MAN2A2, MANBAL, MANSC1
- MAPKAPK5, MARCO, MAVS, MCAM, MCEMP1, MCUR1, MDM1, MEGF10, MEGF11, MEGF8, MEP1B, MERTK, MET, MFAP3L, MFN2, MFRP, MGAM, MGAM2, MGAT1, MGST1, MIA2, MILR1, MINAR1, MINAR2, MIR17HG, MLANA, MME, MMEL1, MMGT1, MMP14, MMP15, MMP16, MMP23B, MMP24, MOGAT2, MOGAT3, MOGS, MOSPD2, MOXD1, MPIG6B, MPL, MPZL1, MPZL2, MR1, MRAP2, MRC1, MRC2, MTARC1, MTARC2, MTCL3
- MTDH, MTHFD2L, MTLN, MTUS1, MUC1, MUC4, MXRA8, MYO3B, MYOF, MYORG, MYRF, N4BP2L2, NAA25, NAALAD2, NAALADL2, NAGPA, NALF1, NAT14, NAT8, NCAM2, NCMAP, NCR1, NCR2, NCR3LG1, NDST1, NDST2, NDST4, NDUFA1, NDUFA4L2, NDUFB11, NDUFB4, NDUFB6, NDUFB8, NDUFC1, NECTIN1, NECTIN2, NECTIN4, NEGR1, NEO1, NETO1, NETO2, NEU1, NF2, NFASC, NFXL1, NIM1K, NLGN2, NLGN3, NLGN4X, NMES1
- NNAT, NOTCH2, NPHS2, NPIPB13, NPIPB3, NPIPB5, NPR1, NPR3, NPTN, NRAC, NRCAM, NRG1, NRG2, NRP2, NRROS, NRXN1, NRXN2, NRXN3, NSDHL, NSG2, NT5E, NTRK1, NTRK3, NUP205, NXPE2, ODAD1, ODR4, OLAH, OLR1, OPA3, OPALIN, ORMDL3, OSBPL5, OSMR, OSTM1, OTOF, OTULINL, P2RX2, P2RX5, P4HTM, PAG1, PAM, PAPPA2, PAQR5, PARM1, PCDH17, PCDH7, PCDH8, PCDH9, PCDHAC2
- PCDHB1, PCDHB10, PCDHB11, PCDHB12, PCDHB13, PCDHB14, PCDHB15, PCDHB16, PCDHB18P, PCDHB2, PCDHB3, PCDHB4, PCDHB5, PCDHB6, PCDHB7, PCDHB8, PCDHB9, PDCD1, PDGFRA, PDPN, PDZK1IP1, PEAR1, PECAM1, PEX11B, PEX13, PGRMC1, PHETA1, PHEX, PI16, PIGA, PIGK, PIGR, PIGX, PIGY, PIK3IP1, PILRA, PLA2R1, PLB1, PLD3, PLD5, PLD6, PLEC, PLEKHB2, PLGRKT, PLN, PLVAP, PLXDC1, PLXDC2, PLXNA1, PLXNA4
- PLXNB1, PLXNB3, PLXNC1, PMEL, PMEPA1, PNISR, PNKD, PNLDC1, PNPLA7, PODXL2, POLR1E, PPM1L, PPP1R3A, PPP1R3F, PRIMA1, PRLR, PRND, PRR7, PRRG1, PRRG2, PRRG3, PRRG4, PRSS8, PRTG, PRXL2A, PTK7, PTPMT1, PTPN2, PTPRB, PTPRCAP, PTPRF, PTPRN, PTPRN2, PTPRQ, PTPRS, PTPRT, PTPRU, PTTG1IP, PVR, QRFP, RABGAP1, RABGAP1L, RADX, RAET1E, RAET1G, RAMP1, REDIC1, REEP2, REEP4, RELL1
- RELL2, RELT, RET, RGS9BP, RHEX, RHOT2, RIC3, RMDN3, RMND1, RNF122, RNF128, RNF144A, RNF144B, RNF150, RNF152, RNF167, RNF180, RNF222, RNF24, RNF32-DT, ROBO1, ROBO4, ROR1, ROR2, ROS1, RPP38-DT, RPRM, RPRML, RRP12, RSPO3, RTL1, RTP1, RTP2, RTP3, RTP4, RTP5, RUSF1, SARAF, SAYSD1, SCARA5, SCARB1, SCARF1, SCART1, SCIMP, SCN2B, SCN3B, SCNN1A, SDC1, SDC2, SDC4
- SDR42E1, SDR42E2, SEC11C, SEC61B, SECTM1, SELENOK, SELPLG, SEMA4A, SEMA4D, SEMA4G, SEMA5A, SEMA6C, SEMA6D, SERF1A, SERPINA10, SERTM1, SEZ6, SEZ6L, SFTPC, SGCA, SGCB, SGCD, SGCG, SGCZ, SGPL1, SHISA2, SHISA3, SHISA4, SHISA5, SHISA8, SHISAL1, SHISAL2A, SHISAL2B, SI, SIGLEC12, SIGLEC15, SIGLEC5, SIGLEC7, SIGLEC8, SIGLEC9, SIT1, SKIL, SLAMF1, SLAMF6, SLAMF7, SLAMF9, SLC25A35, SLC3A1, SLC3A2, SLC51B
- SLITRK1, SLITRK2, SLITRK3, SLITRK4, SLITRK5, SLITRK6, SLMAP, SLN, SLURP2, SMAGP, SMCO2, SMCO4, SMG5, SMIM10, SMIM11, SMIM12, SMIM14, SMIM15, SMIM20, SMIM21, SMIM24, SMIM3, SMIM34, SMIM8, SMIM9, SMPD1, SMPD4, SNN, SNORC, SNPH, SNX14, SON, SORCS1, SORCS2, SORL1, SORT1, SPACA1, SPACA3, SPAST, SPATA31A1, SPATA31A3, SPATA31A5, SPATA31A6, SPATA31A7, SPATA31D1, SPATA31D4, SPATA31E1, SPATA31J1, SPEM1, SPEM2
- SPG7, SPINT1, SPN, SPRED1, SPRED2, SPRY3, SPTSSB, SRPRB, SSMEM1, SSR1, ST14, ST3GAL3, ST3GAL4, ST3GAL5, ST6GALNAC4, ST8SIA1, ST8SIA3, ST8SIA5, STAB2, STIM1, STOM, STOML1, STON2, STX10, STX16, STX18, STX1A, STX1B, STX2, STX3, STX4, STX5, STX6, STX7, STX8, STYK1, SUSD1, SUSD2, SUSD3, SUSD5, SYNE3, SYNJ2, SYNJ2BP, SYT1, SYT10, SYT11, SYT15, SYT2, SYT3, SYT4
- SYT5, SYT6, SYT8, SYT9, TACSTD2, TANGO6, TAPBP, TAPBPL, TBC1D20, TBC1D5, TCTA, TENM2, TENM4, TERT, TEX28, TFR2, TFRC, TGFA, TGFBR1, TGFBR2, TGFBR3, TGOLN2, THBD, THSD1, THSD7A, TIE1, TIMD4, TIMM21, TLR1, TLR2, TLR3, TMCO1, TMCO2, TMCO5A, TMED1, TMED10, TMED2, TMED4, TMED5, TMED6, TMED7, TMEM105, TMEM106B, TMEM107, TMEM108, TMEM119, TMEM123, TMEM132A, TMEM132B, TMEM132E
- TMEM139, TMEM154, TMEM167A, TMEM190, TMEM196, TMEM207, TMEM210, TMEM222, TMEM223, TMEM248, TMEM52, TMEM52B, TMEM53, TMEM68, TMEM89, TMEM92, TMEM95, TMEM98, TMEM9B, TMIE, TMIGD2, TMPO, TMPRSS11A, TMPRSS11B, TMPRSS11D, TMPRSS11E, TMPRSS2, TMPRSS4, TMPRSS5, TMPRSS6, TMT1A, TNF, TNFRSF10B, TNFRSF11A, TNFRSF13B, TNFRSF17, TNFRSF19, TNFRSF1B, TNFRSF21, TNFRSF25, TNFRSF4, TNFRSF8, TNFSF10, TNFSF11, TNFSF13B, TNFSF14, TNFSF4, TNFSF8, TNMD, TNRC6A
- TOMM20, TOMM20L, TOMM22, TOR1AIP2, TP53I13, TPBG, TPO, TRABD2A, TRAF3IP3, TRAT1, TREM1, TREML1, TRHDE, TRIL, TRIQK, TSBP1, TSSK1B, TSSK2, TTC3, TTMP, TTTY13, TXNDC15, TYR, TYROBP, TYRP1, UBE2J1, UGGT1, UGT1A3, UGT2A1, UGT2A2, UGT2B10, UGT2B11, UGT2B15, UGT2B28, UGT2B4, UGT2B7, UGT3A1, UGT3A2, ULBP2, UMODL1, UNC5A, UNC5B, UNC5C, UNC5CL, UPK2, UPK3BL1, UQCC4, UQCRQ, USE1, VAMP1
- VAMP4, VAMP5, VAMP8, VAPA, VAPB, VASN, VCAM1, VCL, VEZT, VOPP1, VRK2, VSIG10, VSIG2, VSIG4, VSTM1, VSTM4, VTI1A, VTI1B, WBP1L, WDR26, WDR83OS, WFDC11, WFDC9, WNT2B, XG, XXYLT1, ZAN, ZBP1, ZFPL1, ZMYM5, ZMYND12, ZNF672, ZNRF3, ZP1, ZP3, ZP4

Category: transmembrane sosui